glyderinine
organism not stated, Comparative Toxicogenomics Database, MeSH C057906

Effects on cell and tissue processes:
- glyderinine affects negative regulation of inflammatory response (PMID 3191985)
